Glycosphingolipid metabolism in Cricetulus griseus
Subsystem of iCHOv1_DG44, a genome-scale metabolic model of Cricetulus griseus. It holds 5 reactions.
The model file names no subsystems; reactions are grouped by the subsystem or pathway that their identifiers have in BiGG, VMH, KEGG or MetaCyc, so a group may be only a fragment of its pathway.

reaction | equation | compartment | EC | gene rule | PMID
RE2677C: RE2677 | N-acylsphingosine + UDPgalactose → D-galactosyl-N-acylsphingosine + H+ + UDP | cytosol | - | - | -
RE2666C: RE2666 | D-galactosyl-N-acylsphingosine + UDPgalactose → Digalactosylceramide + H+ + UDP | cytosol | - | - | -
RE2677E: RE2677 | N-acylsphingosine + UDPgalactose → D-galactosyl-N-acylsphingosine + H+ + UDP | extracellular space | - | - | -
RE2677G: RE2677 | N-acylsphingosine + UDPgalactose → D-galactosyl-N-acylsphingosine + H+ + UDP | golgi apparatus | - | - | -
RE2680C: RE2680 | D-glucosyl-N-acylsphingosine + UDPgalactose → Galactosyl glucosyl ceramide + H+ + UDP | cytosol | - | - | -